M6A autophagy axis involved in tumor signaling pathway network
Autophagy: a critical mechanism of N6-methyladenosine modification involved in tumor progression and therapy resistance. Feiyang Wang, et al. Cell Death Dis. 2024 Oct;15(10). PMC11519594, F7

m6A modification and autophagy form an interactive network, altering multiple physiological processes of tumor cells and ultimately affecting the malignant progression and treatment resistance of tumors

Text mining of the figure suggests these Homo sapiens genes: NBR1, ZFAS1, METTL14, FTO, TP53INP2, IGF2BP3, MALAT1, YTHDF1, BECN1, HNRNPA2B1, ATG4B, ATG7
